Caption: Proposed model of the genetic network for floral transition in maize. The switch from vegetative (VEG) growth to reproductive (REP) growth is marked by the floral transition (yellow arrow). The floral inductive signal initiates in leaves (leaf, top) and its production or transmission is regulated by id1. The activity of dlf1 in the shoot apex (apex, bottom) is indirectly (multiple arrows) regulated downstream of id1 function. Expression of dlf1 activates an early downstream target (gene x) that feeds back to up-regulate dlf1. This positive feedback loop results in the increase and peak of dlf1 expression to sufficient levels to promote the floral transition. Similar to known targets of FD in Arabidopsis (AP1/FUL/CAL), a maize MADS-box gene (ZM MADS) is also proposed as a direct target of dlf1. An alternate induction pathway is hypothesized (white arrows) to activate expression of genes downstream of dlf1 (x and ZM MADS). Induction through the alternate pathway would explain the ability of mutant dlf1 or mutant id1 plants to eventually flower. Additionally, signaling through the alternate pathway explains the increase and peak of dlf1 mRNA coincident with the delayed floral transition in a dlf1 mutant background. The relevant Arabidopsis homologs are indicated at the appropriate nodes but not boxed.
Paper: delayed flowering1 Encodes a Basic Leucine Zipper Protein That Mediates Floral Inductive Signals at the Shoot Apex in Maize. Michael G. Muszynski, et al. Plant Physiol. 2006 Dec;142(4):1523-1536. PMC1676038, F7
Pathway figure: Proposed model of the genetic network for floral transition in maize
